Pathway figure: PlsX membrane association is crucial for acyl-PO4 channeling to PlsY
Paper: The phosphatidic acid pathway enzyme PlsX plays both catalytic and channeling roles in bacterial phospholipid synthesis. Diego E. Sastre, et al. J Biol Chem. 2020 Feb 14;295(7):2148-2159. PMC7029103, F7
Possible Homo sapiens genes, matched automatically to the figure's text: FAS, FASTK, NDUFAB1

Caption: PlsX membrane association is crucial for acyl-PO4 channeling to PlsY. Membrane association creates a path shielded from solvent for the transfer of acyl-PO4 to the bilayer. Channeling may also involve transfer directly to PlsY, via protein-protein interaction. PlsX mutants that do not associate with the membrane still produce acyl-PO4 but this cannot reach PlsY and is hydrolyzed to free fatty acids in the cytosol.
